TMH18 (SGD:S000006302)
Organism: Saccharomyces cerevisiae S288C
Type: Gene Ontology causal activity model

Annotated activities:
- TMH18 has no recorded biological process [no data found: GO_REF:0000015]
- TMH18 has no recorded molecular function [no data found: GO_REF:0000015]
Other statements:
- TMH18 (located in mitochondrial outer membrane) [high throughput direct assay: PMID 16407407]
- TMH18 (located in mitochondrion) [high throughput direct assay: PMID 14562095]